BioModels BIOMD0000000043: Borghans1997 - Calcium Oscillation - Model 1

Organism: Rattus
Publication: PMID 17029867
Annotated as: GO:0048016, GO:0019722, KEGG rno04020

Borghans1997 - Calcium Oscillation - Model 1
A theoretical expoloration of possible mechanisms of intracellular calcium oscillations has been studied, considering three hypothesis (see below). This model corresponds to the first hypothesis.
This model is described in the article:
Complex intracellular calcium oscillations. A theoretical exploration of possible mechanisms.
Borghans JM, Dupont G, Goldbeter A.
Biophys. Chem. 1997 May; 66(1): 25-41
Abstract:
Intracellular Ca(2+) oscillations are commonly observed in a large number of cell types in response to stimulation by an extracellular agonist. In most cell types the mechanism of regular spiking is well understood and models based on Ca(2+)-induced Ca(2+) release (CICR) can account for many experimental observations. However, cells do not always exhibit simple Ca(2+) oscillations. In response to given agonists, some cells show more complex behaviour in the form of bursting, i.e. trains of Ca(2+) spikes separated by silent phases. Here we develop several theoretical models, based on physiologically plausible assumptions, that could account for complex intracellular Ca(2+) oscillations. The models are all based on one- or two-pool models based on CICR. We extend these models by (i) considering the inhibition of the Ca(2+)-release channel on a unique intracellular store at high cytosolic Ca(2+) concentrations, (ii) taking into account the Ca(2+)-activated degradation of inositol 1,4,5-trisphosphate (IP(3)), or (iii) considering explicity the evolution of the Ca(2+) concentration in two different pools, one sensitive and the other one insensitive to IP(3). Besides simple periodic oscillations, these three models can all account for more complex oscillatory behaviour in the form of bursting. Moreover, the model that takes the kinetics of IP(3) into account shows chaotic behaviour.

Compartments: extracellular (size 1) GO:0005615; cytosol (size 1) GO:0005829; intravesicular (size 1) GO:0005790

Species
- EC [extracellular]: initial 0; CHEBI:29108; KEGG C00076
- Z [cytosol]: initial 0; CHEBI:29108; KEGG C00076
- Rho [cytosol]: initial 0; InterPro IPR016093; InterPro IPR000493
- Y [intravesicular]: initial 0.36; CHEBI:29108; KEGG C00076
- Fraction_Inactive_Channels [cytosol]: initial 0; InterPro IPR000493

Reactions
1. vin: EC [extracellular] => Z [cytosol]
   rate = cytosol * (v0 + v1 * beta)
   with v0 = 1, v1 = 1
   GO:0006816, GO:0007204
2. v2: Z [cytosol] => Y [intravesicular]
   rate = intravesicular * Vm2 * Z^2 / (K2^2 + Z^2)
   with Vm2 = 6.5, K2 = 0.1
   GO:0051481
3. v3: Y [intravesicular] => Z [cytosol]
   modifier: Rho [cytosol] (raises the rate)
   rate = cytosol * beta * Rho * a / d * Z^4 / (1 + a / d * Z^4) * Vm3 * Y^2 / (Ky^2 + Y^2)
   with Vm3 = 50, Ky = 0.2
   GO:0007204
4. v4: Y [intravesicular] => Z [cytosol]
   rate = cytosol * Kf * Y
   with Kf = 1
   GO:0007204
5. v5: Z [cytosol] => EC [extracellular]
   rate = extracellular * K * Z
   with K = 10
   GO:0051481
6. v6: Rho [cytosol] => Fraction_Inactive_Channels [cytosol]
   modifier: Z [cytosol] (raises the rate)
   rate = cytosol * Kd * Z^4 * Rho
   with Kd = 5000
   GO:0005220
7. v7: Fraction_Inactive_Channels [cytosol] => Rho [cytosol]
   rate = cytosol * Kr * (1 - Rho)
   with Kr = 5
   GO:0005220

Parameters
a = 40000; d = 100; beta = 1